4,21-Dehydrocorynantheine aldehyde (cpd08490) in ModelSEED biochemistry

formula C21H23N2O3, charge 1, mass 351.0; SMILES C=C[C@H]1C=[N+]2CCc3c([nH]c4ccccc34)[C@@H]2C[C@@H]1C(=CO)C(=O)OC; InChIKey ALAYFJAHDKALQW-AXHNFQJDSA-O

KEGG C11679

Formed in:
- Dialdehyde => H2O + 4,21-Dehydrocorynantheine aldehyde (rxn04077)
Consumed in:
- 4,21-Dehydrocorynantheine aldehyde <=> 4,21-Dehydrogeissoschizine (rxn04057)